complement C1q subcomponent subunit B
KEGG ortholog K03987
Symbol: C1QB

## Pathways
* Efferocytosis (map04148)
* Complement and coagulation cascades (map04610)
* Alcoholic liver disease (map04936)
* Prion disease (map05020)
* Pertussis (map05133)
* Chagas disease (map05142)
* Staphylococcus aureus infection (map05150)
* Coronavirus disease - COVID-19 (map05171)
* Systemic lupus erythematosus (map05322)

## Diseases
* Classic complement pathway component defects (H00102)

## Functional classification
* KEGG Orthology (KO) > Brite Hierarchies > Protein families: genetic information processing > Membrane trafficking
* Membrane trafficking > Endocytosis > Phagocytosis > Opsonins

## Genes in model organisms
* Homo sapiens (human): C1QB
* Mus musculus (house mouse): C1qb
* Rattus norvegicus (rat): C1qb

## Cross-references
* GO: 0005602

## References
* Tissot B et al. Mass spectrometry analysis of the oligomeric C1q protein reveals the B chain as the target of trypsin cleavage and interaction with fucoidan. Biochemistry 44:2602-9 (2005) PMID:15709773
* Reid KB. Molecular cloning and characterization of the complementary DNA and gene coding for the B-chain of subcomponent C1q of the human complement system. Biochem J 231:729-35 (1985) PMID:3000358
